Automatic matches of the figure's words to Homo sapiens gene names (unchecked): STAT3, MTOR, PIN1, JAK2, GATA3, IL33, ST2, MYD88, IRAK1, TRAF6, SIGIRR, IRAK4

Caption: The intracellular signaling pathway of IL-33R. When IL-33 binds to ST2, IL-1RAcp is recruited to form a ligand-receptor complex, generating the minimum IL-33 receptor complex. The complex binds to the intracellular TIR domain and activates IRAK1, IRAK4, MyD88, and TRAF6. IRAKs induce the phosphorylation and degradation of IκB-α to generate NF-κB, subsequently activating the MAPK signaling pathway, which involves ERK1/2, P38, and JNK, and activator protein 1 (AP-1). Transcription factors NF-κB and AP-1 induce target gene expression in response to IL-33. Except for the classic shared mechanism of the IL-1R family, IL-33 interacts with IL-2, IL-7, and TSLP to mediate gene expression in a STAT5-dependent manner. In mast cells, the formation of this receptor complex also requires the presence of c-kit. FcƐR1 and ST2 jointly activate nuclear factor of activated T cells (NFAT) by mobilizing intracellular Ca2+. In mouse peritoneal macrophages, the activation of NF-κB induced by IL-33 is dependent on JAK2. IL-33 mediates various cytokine or chemokine expressions through classic and exclusive signaling pathways in different immune cells, such as IL-4, IL-5, and IL-13 in Th2 cells, CCL4, CXCL8, IL-6, IL-8, and IL-13 in mast cells, which have been summarized in . sST2 is the most critical antagonist of IL-33 identified so far.
Paper: Dual Immune Regulatory Roles of Interleukin-33 in Pathological Conditions. Han Guo, et al. Cells. 2022 Oct;11(20):3237. PMC9600220, F2
Pathway figure: Dual Immune Regulatory Roles of Interleukin-33 in Pathological Conditions
